(4-methoxy-1-naphthalenyl)(1-pentyl-1H-indol-3-yl)methanone
Mus musculus, Comparative Toxicogenomics Database, MeSH C000591713

Effects on cell and tissue processes:
- (4-methoxy-1-naphthalenyl)(1-pentyl-1H-indol-3-yl)methanone affects adult behavior, in Body Regions (PMID 27449567)
- (4-methoxy-1-naphthalenyl)(1-pentyl-1H-indol-3-yl)methanone results in decreased exploration behavior, in Body Regions (PMID 27449567)
- (4-methoxy-1-naphthalenyl)(1-pentyl-1H-indol-3-yl)methanone affects multicellular organismal homeostasis, in Body Regions (PMID 27449567)
- (4-methoxy-1-naphthalenyl)(1-pentyl-1H-indol-3-yl)methanone results in decreased multicellular organismal movement, in Body Regions (PMID 27449567)
- (4-methoxy-1-naphthalenyl)(1-pentyl-1H-indol-3-yl)methanone results in decreased positive regulation of response to external stimulus, in Body Regions (PMID 27449567)
- (4-methoxy-1-naphthalenyl)(1-pentyl-1H-indol-3-yl)methanone results in increased reflex, in Oropharynx (PMID 27449567)
- (4-methoxy-1-naphthalenyl)(1-pentyl-1H-indol-3-yl)methanone results in increased reflex, in Eyelids (PMID 27449567)
- (4-methoxy-1-naphthalenyl)(1-pentyl-1H-indol-3-yl)methanone affects regulation of mechanosensory behavior, in Body Regions (PMID 27449567)
- (4-methoxy-1-naphthalenyl)(1-pentyl-1H-indol-3-yl)methanone affects startle response, in Body Regions (PMID 27449567)
- (4-methoxy-1-naphthalenyl)(1-pentyl-1H-indol-3-yl)methanone affects walking behavior, in Body Regions (PMID 27449567)
